Automatic matches of the figure's words to Homo sapiens gene names (unchecked): BMP5, GDF1, BMP4, BMP10, BMP7, BMP3, GDF2, BMP8B, BMP6, BMP1, BMP2, GDF6, GDF3, BMP15, GDF7, SMAD4, GDF5, BMP8A, BMPR2

Caption: Regulation of the BMP signalling pathway during bone formation. 1 BMP binds to BMP receptor type II (BMP-RII). 2 BMP/BMP-RII complexes with BMP receptor type I (BMP-RI), which is then phosphorylated. 3 BMP-RI phosphorylates the regulatory Smad1, Smad5 and Smad9, after which a complex is formed with Smad4. The complex is transported to the nucleus and the regulation of target genes occurs, leading to bone formation. Further regulation of the signalling pathway takes place at various levels. 4 Extracellular BMP inhibitors, e.g. chordin, noggin, Tsg, gremlin, follistatin and BMPER. 5 Receptor antagonists, e.g. BMP-3, BMP-13. 6 Membrane pseudo-receptors, e.g. BAMBI, CRIM1, and co-receptors, e.g. endoglin. 7 Intracellular inhibitors, e.g. Smad6, Smad7, Smad8b, Smurf1, Smurf2
Paper: Use and efficacy of bone morphogenetic proteins in fracture healing. Suzanne N. Lissenberg-Thunnissen, et al. Int Orthop. 2011 Sep;35(9):1271-1280. PMC3167450, F2
Pathway figure: Regulation of the BMP signalling pathway during bone formation
